Relations between molecules in a Homo sapiens pathway from PathBank.
These relations were computed from reaction records, so a cited paper may support only one of the underlying steps.

- L-phenylalanine is consumed under control of FARSA, FARSB.
- L-phenylalanine is used to produce adenosine 5'-monophosphate [PMID 911815, 1874447, 1998498, 2176490, 2785919, 3170595 and 23 more].
- Each of FARSA, FARSB controls production of adenosine 5'-monophosphate.
- Found in complexes with one another: FAU, RACK1, RPL10, RPL10A, RPL11, RPL12, RPL13, RPL13A, RPL14, RPL15, RPL17, RPL18, RPL18A, RPL19, RPL21, RPL22, RPL23, RPL23A, RPL24, RPL26, RPL27, RPL27A, RPL28, RPL29, RPL3, RPL30, RPL31, RPL32, RPL34, RPL35, RPL35A, RPL36, RPL36A, RPL37, RPL37A, RPL38, RPL39, RPL4, RPL41, RPL5, RPL6, RPL7, RPL7A, RPL8, RPL9, RPLP0, RPLP1, RPLP2, RPS10, RPS11, RPS12, RPS13, RPS14, RPS15, RPS15A, RPS16, RPS17, RPS18, RPS19, RPS2, RPS20, RPS21, RPS23, RPS24, RPS25, RPS26, RPS27, RPS28, RPS29, RPS3, RPS3A, RPS4X, RPS5, RPS6, RPS7, RPS8, RPS9, RPSA, UBA52 [PMID 11960984, 12777385, 14681386, 14681455, 14743216, 15883184 and 7 more].
- Found in complexes with one another: FAU, RACK1, RPL10, RPL10A, RPL11, RPL12, RPL13, RPL13A, RPL14, RPL15, RPL17, RPL18, RPL18A, RPL19, RPL21, RPL22, RPL23, RPL23A, RPL24, RPL26, RPL27, RPL27A, RPL28, RPL29, RPL3, RPL30, RPL31, RPL32, RPL34, RPL35, RPL35A, RPL36, RPL36A, RPL37, RPL37A, RPL38, RPL39, RPL4, RPL41, RPL5, RPL6, RPL7, RPL7A, RPL8, RPL9P7, RPLP0, RPLP1, RPLP2, RPS10, RPS11, RPS12, RPS13, RPS14, RPS15, RPS15A, RPS16, RPS17, RPS18, RPS19, RPS2, RPS20, RPS21, RPS23, RPS24, RPS25, RPS26, RPS27, RPS28, RPS29, RPS3, RPS3A, RPS4X, RPS5, RPS6, RPS7, RPS8, RPS9, RPSA, UBA52 [PMID 12777385, 14681386, 14681455, 25901680, 26684695, 30075139 and 2 more].
- Found in complexes with one another: FAU, RACK1, RPL10, RPL10A, RPL11, RPL12, RPL13, RPL13A, RPL14, RPL15, RPL17, RPL18, RPL18A, RPL19, RPL21, RPL22, RPL23, RPL23A, RPL24, RPL26, RPL27, RPL27A, RPL28, RPL29, RPL3, RPL30, RPL31, RPL32, RPL34, RPL35, RPL35A, RPL36, RPL36A, RPL37, RPL37A, RPL38, RPL39, RPL4, RPL41, RPL5, RPL6, RPL7, RPL7A, RPL8, RPL9P8, RPLP0, RPLP1, RPLP2, RPS10, RPS11, RPS12, RPS13, RPS14, RPS15, RPS15A, RPS16, RPS17, RPS18, RPS19, RPS2, RPS20, RPS21, RPS23, RPS24, RPS25, RPS26, RPS27, RPS28, RPS29, RPS3, RPS3A, RPS4X, RPS5, RPS6, RPS7, RPS8, RPS9, RPSA, UBA52 [PMID 12777385, 14681386, 14681455, 25901680, 26684695, 30075139 and 2 more].
- Found in complexes with one another: FARSA, FARSB [PMID 14681455, 20223217].

Genes (83): FARSA, FARSB, FAU, RACK1, RPL10, RPL10A, RPL11, RPL12, RPL13, RPL13A, RPL14, RPL15, RPL17, RPL18, RPL18A, RPL19, RPL21, RPL22, RPL23, RPL23A, RPL24, RPL26, RPL27, RPL27A, RPL28, RPL29, RPL3, RPL30, RPL31, RPL32, RPL34, RPL35, RPL35A, RPL36, RPL36A, RPL37, RPL37A, RPL38, RPL39, RPL4, RPL41, RPL5, RPL6, RPL7, RPL7A, RPL8, RPL9, RPL9P7, RPL9P8, RPLP0, RPLP1, RPLP2, RPS10, RPS11, RPS12, RPS13, RPS14, RPS15, RPS15A, RPS16, RPS17, RPS18, RPS19, RPS2, RPS20, RPS21, RPS23, RPS24, RPS25, RPS26, RPS27, RPS28, RPS29, RPS3, RPS3A, RPS4X, RPS5, RPS6, RPS7, RPS8, RPS9, RPSA, UBA52
Small molecules (2): L-phenylalanine; adenosine 5'-monophosphate

Pathway: Protein Synthesis: Phenylalanine